Pathway figure: Processes of liver fibrosis progression and regression during human hepatosplenic schistosomiasis
Paper: Host Regulators of Liver Fibrosis During Human Schistosomiasis. Severin Donald Kamdem, et al. Front Immunol. 2018;9:2781. PMC6279936, F1
Candidate Homo sapiens genes, from OCR of the figure and alias matching: TH, HMGB1, IL4, EGF
Candidate Mus musculus genes, from OCR of the figure and alias matching: Th, Hmgb1, Il4, Egf

Caption: Processes of liver fibrosis progression and regression during human hepatosplenic schistosomiasis. Profibrotic processes: Upon stimulation, by Schistosoma spp. eggs antigens, injured hepatocytes will release IL-33 as a danger alerting molecule. Moreover, schistosome eggs will drive, via cells such as Innate lymphoid cells, the release of IL-4. IL-33 and IL-4 will act on naïve T cells to promote Th2 differentiation. IL-33 will also induce through his receptor ST2 located on macrophages, the upregulation of the Hedgehog pathway which will then drive via osteopontin the alternative activation of macrophages (M2). The effect of IL-33 on endothelial cells will also promote angiogenesis which will increase the vascular permeability. With the support of TNF-α produced by Th1, Th2 cells will then produce large amount of type 2 cytokines (IL-4, IL-5, and IL-13) which will induce the activation of qHSCs. M2 differentiated under the flow of Th2-released type-2 cytokines can also foster the activation of qHSCs by releasing TGF- β1, VEGF or CTGF. While the two latter can directly stimulate the proliferation of aHSCs, TGF-β1 can act through the Hsp47. This action is sustaining by some chemokines especially (CCL3; MIF; CCL24 and sTNFR1). Moreover, necrotic hepatocytes might release High mobility group box 1 (HMGB1) protein as an alarmin that will ultimately foster HSC activation. In the midst of advanced fibrosis, human livers might further release miRNAs that alter host metabolism, triggering HSC activation to promote tissue fibrosis. Altogether, proliferating aHSCs will produce a very large amount of collagen, which will accumulate and lead to fibrosis which can progress to cirrhosis and then ultimately to liver cancer. Anti-fibrotic processes: Three possibilities can account for regression of fibrosis: apoptosis; senescence or reversion of aHSCs to their quiescent stage. Upon stimulation, hepatic resident macrophages will produce IL- 12 which will drive the differentiation of Naïve T-cell to Th1. Th1 cells will release INF-ɤ which will classically activate macrophages (M1). Various regulatory T and/or myeloid cells are also known to produce IL-10 which can block the activation of qHSCs to consolidate an anti-fibrotic effect. This action is further supported by the large amount of INF-ɤ produced by Th1 although balanced by the level of secreted TNF-α. aHSCs might return to the quiescent/senescent state under the action of IL-6; CCL5 or INF-ɤ or undergo apoptosis depending on how strong the profibrotic signal was. INF-ɤ can also activate MMPs to digest the deposited collagen and this action is reinforced by estrogen in women. IL, Interleukin; HSCs, Hepatic Stellate Cells; qHSCs, quiescent Hepatic Stellate Cells; aHSCs, activated Hepatic Stellate Cells; TGF-β1, Transforming Growth Factor beta 1; VEGF, Vascular Endothelial Growth Factor; CTGF, Connective Tissue Growth Factor; MIF, Migration Inhibitory Factor; INF-ɤ, Interferon gamma; TNF-α, Tumor Necrosis Factor alph; MMPS, Matrix Metalloproteinase; sTNFR1, Soluble Tumor Necrosis Factor Receptor-1; CCL3, Chemokine C-C motif ligand 3; CCL5, Chemokine C-C motif ligand 5; CCL24, Chemokine C-C motif ligand 24; M1, Classical activated Macrophages; M2, Alternatively activated Macrophages; Hsp47, Heat Shock Protein 47; Th1, Type 1 Lymphocytes; Th2, Type 2 Lymphocytes. HMGB1, High mobility group box 1. NB, These 2 cascades of processes take place simultaneously during the host attempt to heal the wound after injury by trapped schistosome eggs.
